Compound: 1,3,5-Trihydroxyxanthone
KEGG compound C10094

## Properties
  Formula: C13H8O5
  Exact mass: 244.0372
  Mol weight: 244.20

## Classification
  Lipids > PK  Polyketides > PK13 Aromatic polyketides > PK1306 Dibenzofurans, griseofulvins, dibenzopyrans and xanthones
  Phytochemical compounds > Polyketides > Pyrones > Xanthenes

## Cross-references
  CAS: 6732-85-0
  PubChem: 12280
  ChEBI: 514
  KNApSAcK: C00002976
  J-GLOBAL: J549.824D
